Causal activity model. Organism: Mus musculus.

1. activity of Fabp1 [sequence similarity: PMID 15466390]
   is causally upstream of or within step 2 (response to peptide) [sequence similarity: PMID 15466390]

2. response to peptide
   Renal expression of the hL-FABP gene was more up-regulated bovine serum albumin (BSA) replete with FFAs severe tubulointerstitial damage

3. activity of Fabp1 [sequence similarity: PMID 15466390]
   is causally upstream of or within protein secretion [sequence similarity: PMID 15466390]

4. activity of Fabp1 [sequence similarity: PMID 15466390]
   is causally upstream of or within macrophage differentiation [sequence similarity: PMID 15466390]

Gene products: Fabp1

Model: Fabp1 mouse PMID:15466390